Pathway figure: Signaling pathways that regulate ADF/cofilin phosphorylation and dephosphorylation during LTP and LTD
Paper: The Role of ADF/Cofilin in Synaptic Physiology and Alzheimer’s Disease. Youssif Ben Zablah, et al. Front Cell Dev Biol. 2020;8:594998. PMC7688896, FIGURE 2
Text mining of the figure suggests these Homo sapiens genes: CDH2, CDC42, RHOA, CTNNB1, LIMK1

Caption: Signaling pathways that regulate ADF/cofilin phosphorylation and dephosphorylation during LTP and LTD. During LTP, activation of NMDA receptors causes calcium influx into dendritic spines. The increased intracellular calcium activates CaMKII which in turn activates small Rho GTPases, including Rac, Cdc42 and RhoA. These small GTPases bind to and activate PAKs and ROCKs that can directly phosphorylate and activate LIMK1. LIMK1 can also be activated following the activation of neuroligin 1 receptors during LTP through SPAR-Rac signaling pathway. Activated LIMK1 phosphorylates and inactivates cofilin resulting in the enlargement of dendritic spines. In addition, the LTP-induced calcium influx diminishes local translation of cofilin mRNA in dendrites through a FRMP 1-dependent manner. Translocation of cofilin into spines during LTP occurs through yet to be discovered mechanisms. During LTD, the activation of NMDA receptors and influx of calcium activates CIN which activates SSH through the PI3K-dependent pathway. Activated SSH dephosphorylates and activates cofilin which results in dendritic spine shrinkage. In addition, LTD-induced calcium influx mediates translocation of cofilin into spines in a β-arrestin 2-dependent manner. During mGLuR-LTD, GluA2 interaction with cadherin/β-catenin activates Rac-PAK which then activate SSH. Additionally, SSH can also dephosphorylate and inactivate LIMK1.
